Regulon: Zur regulon
Species: Bacillus subtilis 168
Database: DBTBS 4.1
Description: zinc-specific repression of operons implicated in zinc uptake (yciC, ycdHI-yceA)
Regulator gene: transcriptional regulator (Zn[2+]-binding Fur family)
Consensus sequence: AAATCGTAATNATTACGATTT
Positions: relative to the transcription start

Repressed targets (5):
Operon ycdHI-yceA
  - ycdH: SigA promoter, site AGGATTACAAAATCGTTATCATTTTGATTTAAAGT at +1:+35, Gaballa A & Helmann JD (1998): DB GS HM RG; Gaballa A, et al. (2002): PE
  - ycdI
  - yceA
Operon yciABC
  - yciA: SigA promoter, site AAAATAAATAGTAATTATTACGATTTGT at -10:+18, Gaballa A, et al. (2002): GS FT
  - yciC: SigA promoter, site AATTTAAATCGTAACAATTACGTTTTAT at -10:+18, Gaballa A, et al. (2002): GS; Gabriel, S.E., et al. (2008): SDM; SigA promoter, site AATTTAAATCGTAATCATTCTATTTTAA at +221:+248, Gaballa A & Helmann JD (1998): DB RG GS HM FT; Gaballa A, et al. (2002): GS; Gabriel, S.E., et al. (2008): SDM
